Uptake reactions (Secondary metabolites) in an organism that the file does not name
Subsystem of OptFlux repository model iWV1314, a genome-scale metabolic model of an organism that the file does not name. It holds 1 reaction.

Boundary reactions, extracellular, closed by default: phenylacetaldehyde_C8H8O.